Interaction between the bHLH Transcription Factor FIT and ETHYLENE INSENSITIVE3/ETHYLENE INSENSITIVE3-LIKE1 Reveals Molecular Linkage between the Regulation of Iron Acquisition and Ethylene Signaling in Arabidopsis
Interaction between the bHLH Transcription Factor FIT and ETHYLENE INSENSITIVE3/ETHYLENE INSENSITIVE3-LIKE1 Reveals Molecular Linkage between the Regulation of Iron Acquisition and Ethylene Signaling in Arabidopsis. Sivasenkar Lingam, et al. Plant Cell. 2011 May;23(5):1815-1829. PMC3123957, F8

Model Explaining the Interaction between FIT and EIN3/EIL1.FIT is produced in root cells upon –Fe in wild-type plants or, alternatively, independently of Fe supply in transgenic FIT Ox plants (FIT gene, FIT Ox construct, and FIT protein are represented as light-gray ellipses). The activity of FIT is regulated. Upon –Fe, FIT is activated and induces downstream Fe deficiency responses, like IRT1 and FRO2 expression. It has been shown that FIT protein can dimerize with bHLH038 and bHLH039 (; not depicted in the model). From the relative IRT1 and FRO2 expression levels and the levels of FIT protein, we propose that only a small pool of FIT protein is active, while a large pool remains inactive (represented by the thickness of arrows and ellipses). We propose from our results that inactive and active FIT proteins are not stable inside cells and can be degraded, indicated by arrows pointing to ellipses with light gray–white shading. Fe deficiency leads to ethylene production (; ; ). EIN3/EIL1 activated in the ethylene signaling pathway physically interact with FIT, which inhibits proteasomal degradation of FIT (EIN3/EIL1 are represented as dark-gray ellipses; FIT binding to EIN3/EIL1 does not involve the bHLH domain of FIT). According to our model, EIN3/EIL1 do not primarily participate in conjunction with FIT to induce IRT1 and FRO2. We favor the hypothesis that EIN3/EIL1 function to amplify Fe acquisition through stabilization of FIT.
